Regulation of transcription factors by Pontin/Reptin
The Role of Pontin and Reptin in Cellular Physiology and Cancer Etiology. Yu-Qian Mao, et al. Front Mol Biosci. 2017;4:58. PMC5573869, F5

Regulation of transcription factors by Pontin/Reptin. Role of Pontin/Reptin in the regulation of: (A) MYC at p21, rRNA, TERT, and other promoters; (B) E2F1 at metabolic and cell cycle gene promoters; (C) nuclear receptors—estrogen receptor at cyclin D1 (CCND1) promoter and androgen receptor at prostate-specific antigen (PSA) promoter; (D) H1Fα at the promoters of different subsets of hypoxia signaling genes; (E) Mutant gain-of-function p53, indicated by a black dot, and wild-type p53 at their respective target gene promoters; (F) NF-κB target promoters and at KAI1 promoter in normal and metastatic cells; (G) LEF/TCF-mediated activation/repression of the Wnt signaling pathway through various co-factors; and (H) other transcription factors.

Automatic matches of the figure's words to Homo sapiens gene names (unchecked): MYC, ETS2, TERT, E2F1, AR, CCND1, HIF1A, AGR2, IL1B, RPAP3, TAB2, CTNNB1, BCL3, HINT1, APPL1, APPL2
